ZNRD2 (Sjogren syndrome/scleroderma autoantigen 1)
Signalling relations curated in SPIKE. Organism: Homo sapiens.

- Upstream: ATM regulates (effect not stated) ZNRD2 by phosphorylation [Matsuoka 2007, PMID 17525332]
- Interacts with: ZNRD2 (Y2H) [PMID 16189514]; ZNRD2 (Y2H) [PMID 16189514]; NOC4L (Y2H) [PMID 16189514, 17145710]; QRICH2 (Y2H) [PMID 17145710]; VTA1 (IP) [PMID 16189514]; CATSPERT (IP) [PMID 16189514]; RUVBL2 (Y2H) [PMID 17145710, 17353931]; EIF3L (Y2H) [PMID 17145710]; HNRNPL (Y2H) [PMID 17145710]; PRMT1 (Y2H) [PMID 17145710, 17353931]; CCDC33 (Y2H) [PMID 16189514, 17145710]; IL16 (IP) [PMID 16189514]; DSG1 (Y2H) [PMID 17145710, 17353931]; MYO15B (IP) [PMID 16189514]; TRAPPC6A (Y2H) [PMID 16189514]; DOK2 (Y2H) [PMID 17145710, 17353931]; CCT3 (IP) [PMID 16189514]; HLA-B (Y2H) [PMID 17145710]; DCD (Y2H) [PMID 17145710]; FXR2 (IP) [PMID 16189514, 16713569]; CCT5 (IP) [PMID 16189514]; DSP (Y2H) [PMID 17145710]; LRRC7 (Y2H) [PMID 17145710, 17353931]; CCNH (IP) [PMID 16189514]; OAT (Y2H) [PMID 17145710]